KCS7, 3-ketoacyl-CoA synthase 7 (Arabidopsis thaliana)

Lipid-related gene in the LIPID MAPS Proteome Database (LMP009707). Gene ID 843456. UniProt Q9C992.

Synonyms: 3-ketoacyl-CoA synthase 7; F23N20.15; F23N20_15; KCS7
Alternate names: 3-ketoacyl-CoA synthase 7
EC Number: 2.3.1.199
Summary: Encodes KCS7, a member of the 3-ketoacyl-CoA synthase family involved in the biosynthesis of VLCFA (very long chain fatty acids).
Catalytic Activity: A very-long-chain acyl-CoA + malonyl-CoA = CoA + a very-long-chain 3-oxoacyl-CoA + CO(2).
Induction: Repressed by herbicides such as flufenacet and benfuresate. {ECO:0000269 PubMed:12916765}.
Pathway: Lipid metabolism; fatty acid biosynthesis.
Similarity: Belongs to the chalcone/stilbene synthases family. {ECO:0000305}.
Similarity: Contains 1 FAE (fatty acid elongase) domain. {ECO:0000305}.
Subcellular Location: Membrane {ECO:0000305}; Single-pass membrane protein {ECO:0000305}.
KEGG pathways: Biosynthesis of secondary metabolites; Fatty acid elongation
BioCyc pathways: very long chain fatty acid biosynthesis I
GO function: transferase activity, transferring acyl groups other than amino-acyl groups (IEA)
GO process: fatty acid biosynthetic process (IEA)
GO component: integral component of membrane (IEA)
Domains: 3-Oxoacyl-[acyl-carrier-protein (ACP)] synthase III C-terminal; FAE1/Type III polyketide synthase-like protein; Thiolase-like; Thiolase-like, subgroup; Very-long-chain 3-ketoacyl-CoA synthase